Valine Biosynthesis (SMP0000832, PW000812)

Organism: Escherichia coli
Category: Metabolite Pathway / Metabolic

Summary:
The pathway of valine biosynthesis starts with pyruvic acid interacting with a hydrogen ion through a acetolactate synthase / acetohydroxybutanoate synthase or a acetohydroxybutanoate synthase / acetolactate synthase resulting in the release of carbon dioxide and (S)-2-acetolactate. The latter compound then interacts with a hydrogen ion through an NADPH driven acetohydroxy acid isomeroreductase resulting in the release of a NADP and an (R) 2,3-dihydroxy-3-methylvalerate. The latter compound is then dehydrated by a dihydroxy acid dehydratase resulting in the release of water and isovaleric acid. Isovaleric acid interacts with an L-glutamic acid through a Valine Transaminase resulting in a oxoglutaric acid and an L-valine. L-valine is then transported into the periplasmic space through a L-valine efflux transporter.

Reactions and transport:
1. Hydrogen Ion + 2 Pyruvic acid => Carbon dioxide + (S)-2-Acetolactate; enzyme: acetolactate synthase / acetohydroxybutanoate synthase (ilvH, ilvI); EC 2.2.1.6
2. Hydrogen Ion + NADPH + (S)-2-Acetolactate => (R)-2,3-Dihydroxy-isovalerate + NADP; enzyme: acetohydroxy acid isomeroreductase (ilvC)
3. (R)-2,3-Dihydroxy-isovalerate => Isovaleric acid + Water; enzyme: dihydroxy acid dehydratase (ilvD); EC 4.2.1.9; in Cytosol
4. L-Glutamic acid + Isovaleric acid => L-Valine + Oxoglutaric acid; enzyme: Valine Transaminase (ilvE)
5. Transport: L-Valine [Cytosol] => L-Valine [Periplasmic Space]; transporter: L-valine efflux transporter (ygaZ, ygaH)
6. Hydrogen Ion + 2 Pyruvic acid => Carbon dioxide + (S)-2-Acetolactate; enzyme: acetohydroxybutanoate synthase / acetolactate synthase (ilvN, ilvB); EC 2.2.1.6

Linked pathways:
Glycolysis and Pyruvate Dehydrogenase (SMP0000807) via Pyruvic acid

Proteins:
Branched-chain-amino-acid aminotransferase (ilvE, P0AB80); Acetolactate synthase isozyme 1 small subunit (ilvN, P0ADF8); Acetolactate synthase isozyme 1 large subunit (ilvB, P08142); Inner membrane protein ygaZ (ygaZ, P76630); Acetolactate synthase isozyme 3 large subunit (ilvI, P00893); Acetolactate synthase isozyme 3 small subunit (ilvH, P00894); Dihydroxy-acid dehydratase (ilvD, P05791); Ketol-acid reductoisomerase (ilvC, P05793); Uncharacterized protein ygaH (ygaH, P43667)

Metabolites:
(R)-2,3-Dihydroxy-isovalerate; (S)-2-Acetolactate; Carbon dioxide; Hydrogen Ion; Isovaleric acid; L-Glutamic acid; L-Valine; NADP; NADPH; Oxoglutaric acid; Pyruvic acid; Water

References:
PMID 6308579, PMID 1630901, PMID 9278503, PMID 2989782, PMID 2989781, PMID 7686882, PMID 3897211, PMID 392469, PMID 3550695, PMID 9205837, PMID 16738553, PMID 15919996, PMID 7771772, PMID 3315862, PMID 3003115, PMID 1379743